Automatic matches of the figure's words to Homo sapiens gene names (unchecked): MUC5B, IL1B, IL6, CDH1, NLRP3

Caption: Effects of particulate matter (PM) on mucociliary function, epithelial barrier integrity, and inflammatory changes in airways: PM leads to increased production of reactive oxygen species (ROS) leading to higher oxidative stress in the cell, as well as lipid peroxidation and diminished antioxidant capacity. This imbalance causes augmented expression of inflammatory mediators such as interleukin (IL)-1β, -6, -8, tumor necrosis factor (TNF)-α, granulocyte macrophage-colony stimulating factor (GM-CSF), and soluble intercellular adhesion molecule (sICAM)-1 by epithelial cells and inflammatory cells such as macrophages, neutrophils, and lymphocytes at the site of the inflammation. Increased inflammation may attract more inflammatory cells and lead to increased cytokine production that may cause activation of mitogen-activated protein kinase (MAPK), and nuclear factor-kappa B (NF-κB) pathways, and nod-like receptor pyrin domain-containing 3 (NLRP3) inflammasome response
Paper: Impact of particulate air pollution on airway injury and epithelial plasticity; underlying mechanisms. Özgecan Kayalar, et al. Front Immunol. 2024;15(NA). PMC10957538, F1
Pathway figure: Impact of particulate air pollution on airway injury and epithelial plasticity; underlying mechanisms
